Pathway figure: Coenzyme Q10 deficiencies: pathways in yeast and humans
Paper: Coenzyme Q10 deficiencies: pathways in yeast and humans. Agape M. Awad, et al. Essays Biochem. 2018 Jul 20;62(3):361-376. PMC6056717, F1
Text mining of the figure suggests these Homo sapiens genes: PAH, COQ2, COQ7, FDX1, FDX2, FDXR, PDSS2, KLHL27, COQ6, COQ3, COG5, ALDH3A1, COG6, IDH2
Text mining of the figure suggests these Mus musculus genes: Pah, oh, Coq2, Coq7, Fdx1, rh, Fdx2, Fdxr, Pdss1, Pdss2, Ipp, Coq6, Coq3, Cog5, Aldh3a1, Cog6, Idh2, Och

Caption: The CoQ biosynthetic pathway has been shown to involve at least 14 nuclear-encoded proteins that are necessary for mitochondrial CoQ biosynthesis in S. cerevisiae. Black dotted arrows denote more than one step. Solid arrows denote a single step attributed to the corresponding yeast polypeptide named above each arrow. The corresponding human homologs are named below each arrow. The main ring precursor used by both yeast and humans is 4-hydroxybenzoic acid (4HB). Yeasts synthesize 4HB de novo from chorismate or may obtain it from the metabolism of tyrosine. Humans rely on tyrosine to produce 4HB (or on phenylalanine and phenylalanine hydroxylase to produce tyrosine). Yeast and human cells produce isopentenyl pyrophosphate (IPP) and dimethylally pyrophosphate (DMAPP) as precursors to form hexaprenyl diphosphate (n=6) via Coq1 in yeast or decaprenyl diphosphate (n=10) via PDSS1/PDSS2 in humans. Yeast Coq2 and human COQ2 attach the polyisoprenyl tail to 4HB. Subsequent to this step, the next three intermediates are identified as yeast hexaprenyl-intermediates: HHB, 3-hexaprenyl-4HB; DHHB, 3-hexaprenyl-4,5-dihydroxybenzoic acid; HMHB, 3-hexaprenyl-4-hydroxy-5-methoxybenzoic acid. The next three intermediates are hydroquinones: DDMQH2, 2-hexaprenyl-6-methoxy-1,4-benzenediol; DMQH2, 2-hexaprenyl-3-methyl-6-methoxy-1,4-benzenediol; DMeQH2, 2-hexaprenyl- 3-methyl-6-methoxy-1,4,5-benzenetriol; to ultimately produce the final reduced product (CoQnH2). Red text identifies para-aminobenzoic acid (pABA) as an alternate ring precursor utilized by yeast (but not by humans). The next three intermediates are identified as yeast hexaprenyl-intermediates: HAB, 4-amino-3-hexaprenylbenzoic acid; HHAB, 4-amino-3-hexaprenyl-5-hydroxybenzoic acid; HMAB, 4-amino-3-hexaprenyl-5-methoxybenzoic acid. The next two intermediates are: IDDMQH2, 4-amino-3-hexaprenyl-5-methoxyphenol; IDMQH2, 4-amino-3-hexaprenyl-2-methyl-5-methoxyphenol. The step denoted by the red dotted arrow depends on yeast Coq6 and converts HHAB into DHHB. Interconversion of (CoQnH2) and (CoQn) is shown via a reversible two-electron reduction and oxidation. Steps indicated by ‘???’ are catalyzed by as yet unknown enzymes. Alternative compounds that may serve as ring precursors in CoQ biosynthesis are shown at the bottom of the panel: p-coumaric acid, resveratrol, and kaempferol. Analogs of 4HB that can function to bypass certain deficiencies in the CoQ biosynthetic pathway include: 3,4-dihydroxybenzoic acid (3,4-diHB), vanillic acid and 2,4-dihydroxybenzoic acid (2,4-diHB). It is not yet known whether 2-methyl-4HB (2-methyl-4HB) may also serve a bypass function.
